Five enriched pathways and their contributing DEGs are shown
Signatures derived from increase in SHARPIN gene copy number are associated with poor prognosis in patients with breast cancer. Diane Ojo, et al. BBA Clin. 2017 Dec;8:56-65. PMC5582379, F3

Five enriched pathways and their contributing DEGs are shown. The enriched pathways are for Mitotic Prometaphase (#1), Mitotic Metaphase and Anaphase (#2), Mitotic G1–G1/S phase (#3), G1/S phase Transition (#4), and DNA strand elongation (#5). Analysis for pathway enrichment was carried out using the Reactome package in R .

Possible Homo sapiens genes, matched automatically to the figure's text: SMC2, SMC4, CENPI, CENPA, SGO2, CENPK, NUF2, CENPN, RCC2, CENPE, SPC25, CENPO, CDC20, CENPL, CENPF, SKA2, AUP1, TMPO, PSMD14, UBC, TYMS, TK2, POLE, LIN9, MYC, CDK4, DHFR, CDK2, SKP2, MCM7, RPA2, MCM4, RBL2, PCNA, POLA2, E2F3, GINS3, RFC3, GINS4, RFC2, GINS2, RFC4
